P2ry13
Organism: Mus musculus
Protein name: P2Y purinoceptor 13

Ligands in cell-cell communication lists:
- ADP: listed by MEBOCOST; metabolite receptor; PMID 24335194
- Adenosine triphosphate: listed by MEBOCOST; metabolite receptor; PMID 24335194
- Agt (Angiotensinogen): listed by NicheNet v1; predicted
- Apln (Apelin): listed by NicheNet v1; predicted
- Ccl19 (C-C motif chemokine 19): listed by NicheNet v1; predicted
- Ccl20 (C-C motif chemokine 20): listed by NicheNet v1; predicted
- Ccl21a (C-C motif chemokine 21a): listed by NicheNet v1; predicted
- Ccl25 (C-C motif chemokine 25): listed by NicheNet v1; predicted
- Ccl28 (C-C motif chemokine 28): listed by NicheNet v1; predicted
- Ccl5 (C-C motif chemokine 5): listed by NicheNet v1; predicted
- Cort (Cortistatin): listed by NicheNet v1; predicted
- Cxcl1 (Growth-regulated alpha protein): listed by NicheNet v1; predicted
- Cxcl10 (C-X-C motif chemokine 10): listed by NicheNet v1; predicted
- Cxcl11 (C-X-C motif chemokine 11): listed by NicheNet v1; predicted
- Cxcl12 (Stromal cell-derived factor 1): listed by NicheNet v1; predicted
- Cxcl13 (C-X-C motif chemokine 13): listed by NicheNet v1; predicted
- Cxcl16 (C-X-C motif chemokine 16): listed by NicheNet v1; predicted
- Cxcl2 (C-X-C motif chemokine 2): listed by NicheNet v1; predicted
- Cxcl5 (C-X-C motif chemokine 5): listed by NicheNet v1; predicted
- Cxcl9 (C-X-C motif chemokine 9): listed by NicheNet v1; predicted
- Gal (Galanin peptides): listed by NicheNet v1; predicted
- Gm13306: listed by NicheNet v1; predicted
- Hc: listed by NicheNet v1; predicted
- Insl5 (Insulin-like peptide INSL5): listed by NicheNet v1; predicted
- Npy (Pro-neuropeptide Y): listed by NicheNet v1; predicted
- Pdyn (Proenkephalin-B): listed by NicheNet v1; predicted
- Penk (Proenkephalin-A): listed by NicheNet v1; predicted
- Pf4 (Platelet factor 4): listed by NicheNet v1; predicted
- Pmch (Pro-MCH): listed by NicheNet v1; predicted
- Pnoc (Prepronociceptin): listed by NicheNet v1; predicted
- Pomc (Pro-opiomelanocortin): listed by NicheNet v1; predicted
- Ppbp: listed by NicheNet v1; predicted
- Ppy (Pancreatic polypeptide prohormone): listed by NicheNet v1; predicted
- Pyy (Peptide YY): listed by NicheNet v1; predicted
- Rln3 (Relaxin-3): listed by NicheNet v1; predicted
- Saa1 (Serum amyloid A-1 protein): listed by NicheNet v1; predicted
- Sst (Somatostatin): listed by NicheNet v1; predicted